# NLRP12 mutation
KEGG variant 91662v1, Homo sapiens
Type: Gain of function
Gene: NLRP12  NLR family pyrin domain containing 12

## Variations
- mutations; OmimVar: 609648

## Networks
- NLR signaling (nt06521)

## Diseases
- Familial cold autoinflammatory syndrome (H02159)

## References
- Masumoto J et al. Molecular biology of autoinflammatory diseases. Inflamm Regen 41:33 (2021) PMID:34635190
- Wang HF. NLRP12-associated systemic autoinflammatory diseases in children. Pediatr Rheumatol Online J 20:9 (2022) PMID:35123508
